MNXR196915: reaction in the MetaNetX namespace

Reaction: S-adenosyl-L-homocysteine (MNXM1102167) + meleagrin (MNXM1363660) + H(+) (MNXM1) = glandicoline B (MNXM1363716) + S-adenosyl-L-methionine (MNXM1363767)
Mass and charge balanced.
Compounds:
- S-adenosyl-L-homocysteine (MNXM1102167; chebi:57856), C14H20N6O5S, charge 0, SMILES NC1=NC=NC2=C1N=CN2[C@@H]1O[C@H](CSCC[C@H]([NH3+])C(=O)[O-])[C@@H](O)[C@H]1O
- meleagrin (MNXM1363660; chebi:70399), C23H23N5O4, charge 0, SMILES C=CC(C)(C)[C@]12C=C(O)C(=O)N3/C(=C/C4=CNC=N4)C(=O)N[C@@]31N(OC)C1=CC=CC=C12
- H(+) (MNXM1; mnx:PROTON), H, charge 1, SMILES [H+]
- glandicoline B (MNXM1363716; chebi:134347), C22H21N5O4, charge 0, SMILES C=CC(C)(C)[C@]12C=C(O)C(=O)N3/C(=C/C4=CNC=N4)C(=O)N[C@@]31N(O)C1=CC=CC=C12
- S-adenosyl-L-methionine (MNXM1363767; chebi:59789), C15H23N6O5S, charge 1, SMILES C[S+](CC[C@H]([NH3+])C(=O)[O-])C[C@H]1O[C@@H](N2C=NC3=C2N=CN=C3N)[C@H](O)[C@@H]1O
EC numbers: 2.1.1; 2.1.1.-

The same reaction in each source database:
- KEGG R12443: Glandicoline B + S-Adenosyl-L-methionine <=> Meleagrin + S-Adenosyl-L-homocysteine
- MetaCyc RXN-16145: S-adenosyl-L-methionine + glandicoline B => meleagrin + S-adenosyl-L-homocysteine + H+
- Rhea 51732: glandicoline B + S-adenosyl-L-methionine = meleagrin + S-adenosyl-L-homocysteine + H(+)
